Reduced-adrenal-ferredoxins (cpd28078) in ModelSEED biochemistry

formula Fe2R8S2, charge 5; SMILES *[*][Fe+2]1([*]*)[S][Fe+3]([*]*)([*]*)[S]1

Synonyms: a reduced  adrenodoxin; a reduced adrenal ferredoxin

MetaCyc Reduced-adrenal-ferredoxins

Consumed in:
- O2 + Cholesterol + Reduced-adrenal-ferredoxins <=> H2O + Pregnenolone + Isohexanal + Oxidized-adrenal-ferredoxins (rxn17115, EC 1.14.15.6)
- O2 + 2 H+ + 2 Reduced-adrenal-ferredoxins + (1S)-1,25-dihydroxy-24-oxocalciol <=> H2O + 2 Oxidized-adrenal-ferredoxins + (1S)-1,23,25-trihydroxy-24-oxocalciol (rxn40595, EC 1.14.15.16)
- O2 + 2 H+ + DOC + 2 Reduced-adrenal-ferredoxins <=> H2O + Corticosterone + 2 Oxidized-adrenal-ferredoxins (rxn40806, EC 1.14.15.4)
- O2 + 2 H+ + Retinol + 2 Reduced-adrenal-ferredoxins <=> 2 H2O + 2 Oxidized-adrenal-ferredoxins + all-trans-3,4-didehydroretinol (rxn40859, EC 1.14.19.53)
- O2 + 2 H+ + Ecdysone + 2 Reduced-adrenal-ferredoxins <=> H2O + 20-Hydroxyecdysone + 2 Oxidized-adrenal-ferredoxins (rxn41102, EC 1.14.99.22)
- O2 + 2 H+ + 5beta-Cholestane-3alpha,7alpha,12alpha,26-tetrol + 2 Reduced-adrenal-ferredoxins <=> 2 H2O + 3alpha,7alpha,12alpha-Trihydroxy-5beta-cholestan-26-al + 2 Oxidized-adrenal-ferredoxins (rxn41756)
- O2 + 2 H+ + 3alpha,7alpha,12alpha-Trihydroxycoprostane + 2 Reduced-adrenal-ferredoxins <=> H2O + 5beta-Cholestane-3alpha,7alpha,12alpha,26-tetrol + 2 Oxidized-adrenal-ferredoxins (rxn41767)
- O2 + 2 H+ + 2 Reduced-adrenal-ferredoxins + Steroids <=> H2O + 11-Beta-Hydroxysteroids1 + 2 Oxidized-adrenal-ferredoxins (rxn41771)
- O2 + 2 H+ + 18-Hydroxycorticosterone + 2 Reduced-adrenal-ferredoxins <=> 2 H2O + Aldosterone + 2 Oxidized-adrenal-ferredoxins (rxn41844, EC 1.14.15.5)
- O2 + 2 H+ + Secalciferol + 2 Reduced-adrenal-ferredoxins <=> H2O + Calcitetrol + 2 Oxidized-adrenal-ferredoxins (rxn41950, EC 1.14.15.18)
- O2 + 2 H+ + 20alpha,22beta-Dihydroxycholesterol + 2 Reduced-adrenal-ferredoxins <=> 2 H2O + Pregnenolone + Isohexanal + 2 Oxidized-adrenal-ferredoxins (rxn42244)
- O2 + H+ + (25R)-3alpha,7alpha-dihydroxy-5beta-cholestan-26-al + 2 Reduced-adrenal-ferredoxins <=> H2O + 3alpha,7alpha-Dihydroxy-5beta-cholestanate + 2 Oxidized-adrenal-ferredoxins (rxn42768)
- 3 O2 + 5 H+ + 5beta-Cholestane-3alpha,7alpha-diol + 6 Reduced-adrenal-ferredoxins <=> 4 H2O + 3alpha,7alpha-Dihydroxy-5beta-cholestanate + 6 Oxidized-adrenal-ferredoxins (rxn42798, EC 1.14.15.15)
- O2 + 2 H+ + Calcitriol + 2 Reduced-adrenal-ferredoxins <=> H2O + Calcitetrol + 2 Oxidized-adrenal-ferredoxins (rxn42820)
- O2 + 2 H+ + 3-Dehydro-2-deoxyecdysone + 2 Reduced-adrenal-ferredoxins <=> H2O + 3-Dehydroecdysone + 2 Oxidized-adrenal-ferredoxins (rxn43274)
- 3 O2 + 5 H+ + 3alpha,7alpha,12alpha-Trihydroxycoprostane + 6 Reduced-adrenal-ferredoxins <=> 4 H2O + 3alpha,7alpha,12alpha-Trihydroxy-5beta-cholestanate + 6 Oxidized-adrenal-ferredoxins (rxn43495)
- O2 + 2 H+ + 2,22-Dideoxy-3-dehydroecdysone + 2 Reduced-adrenal-ferredoxins <=> H2O + 3-Dehydro-2-deoxyecdysone + 2 Oxidized-adrenal-ferredoxins (rxn44146, EC 1.14.15.M6)
- O2 + 2 H+ + 17alpha-Hydroxyprogesterone + 2 Reduced-adrenal-ferredoxins <=> H2O + Cortodoxone + 2 Oxidized-adrenal-ferredoxins (rxn44375)
- O2 + 2 H+ + 22beta-Hydroxycholesterol + 2 Reduced-adrenal-ferredoxins <=> H2O + 20alpha,22beta-Dihydroxycholesterol + 2 Oxidized-adrenal-ferredoxins (rxn44534)
- O2 + 2 H+ + (25R)-5beta-cholestane-3alpha,7alpha,26-triol + 2 Reduced-adrenal-ferredoxins <=> 2 H2O + (25R)-3alpha,7alpha-dihydroxy-5beta-cholestan-26-al + 2 Oxidized-adrenal-ferredoxins (rxn44623)
- O2 + 2 H+ + 2,22-Dideoxyecdysone + 2 Reduced-adrenal-ferredoxins <=> H2O + 2-Deoxyecdysone + 2 Oxidized-adrenal-ferredoxins (rxn45145)
- O2 + H+ + 3alpha,7alpha,12alpha-Trihydroxy-5beta-cholestan-26-al + 2 Reduced-adrenal-ferredoxins <=> H2O + 3alpha,7alpha,12alpha-Trihydroxy-5beta-cholestanate + 2 Oxidized-adrenal-ferredoxins (rxn45168)
- O2 + 2 H+ + Corticosterone + 2 Reduced-adrenal-ferredoxins <=> H2O + 2 Oxidized-adrenal-ferredoxins (rxn45381)
- O2 + 2 H+ + Cortodoxone + 2 Reduced-adrenal-ferredoxins <=> H2O + Cortisol + 2 Oxidized-adrenal-ferredoxins (rxn45455)
- O2 + 2 H+ + Calcidiol + 2 Reduced-adrenal-ferredoxins <=> H2O + Secalciferol + 2 Oxidized-adrenal-ferredoxins (rxn46152)
- 3 O2 + 6 H+ + Cholesterol + 6 Reduced-adrenal-ferredoxins <=> 4 H2O + Pregnenolone + Isohexanal + 6 Oxidized-adrenal-ferredoxins (rxn46439, EC 1.14.15.6)
- O2 + 2 H+ + Calcidiol + 2 Reduced-adrenal-ferredoxins <=> H2O + Calcitriol + 2 Oxidized-adrenal-ferredoxins (rxn46448)
- O2 + 2 H+ + Progesterone + 2 Reduced-adrenal-ferredoxins <=> H2O + DOC + 2 Oxidized-adrenal-ferredoxins (rxn47000)
- O2 + 2 H+ + Calcitetrol + 2 Reduced-adrenal-ferredoxins <=> 2 H2O + 2 Oxidized-adrenal-ferredoxins + (1S)-1,25-dihydroxy-24-oxocalciol (rxn47412)
- O2 + 2 H+ + 5beta-Cholestane-3alpha,7alpha-diol + 2 Reduced-adrenal-ferredoxins <=> H2O + (25R)-5beta-cholestane-3alpha,7alpha,26-triol + 2 Oxidized-adrenal-ferredoxins (rxn47421)
- NADP + H+ + 2 Reduced-adrenal-ferredoxins <=> NADPH + 2 Oxidized-adrenal-ferredoxins (rxn47573, EC 1.18.1.6)
- O2 + 2 H+ + Cholesterol + 2 Reduced-adrenal-ferredoxins <=> H2O + 22beta-Hydroxycholesterol + 2 Oxidized-adrenal-ferredoxins (rxn47997)
- O2 + 2 H+ + 2-Deoxyecdysone + 2 Reduced-adrenal-ferredoxins <=> H2O + Ecdysone + 2 Oxidized-adrenal-ferredoxins (rxn48064)
- O2 + 2 H+ + Androstenedione + 2 Reduced-adrenal-ferredoxins <=> H2O + 4-Androsten-11beta-ol-3,17-dione + 2 Oxidized-adrenal-ferredoxins (rxn57267)
- O2 + 2 H+ + Testosterone + 2 Reduced-adrenal-ferredoxins <=> H2O + 11beta-Hydroxytestosterone + 2 Oxidized-adrenal-ferredoxins (rxn58979)